Exchange and demand reactions in Staphylococcus aureus
Subsystem of Staphylococcus aureus N315 (BioModels MODEL2007150001), a genome-scale metabolic model of Staphylococcus aureus. It holds 119 reactions.

Boundary reactions, extracellular space, both ways: 1-carboxymethylpyridinium; H+; Deoxyadenosine; Deoxycytidine; Deoxyuridine; 2-dimethylsulfoniopropionate; 3-dimethylsulfoniopropionate; Adenosine; 4-aminobenzoyl-glutamate; NH4+; Arbutin; L-Arginine; Bicozamycin; Biotin; CaHPO4; Choline; Cobalt ion; Potassium cation; H2O; CoHPO4; Copper; L-Cystine; Cytidine; D-Alanine; Sodium cation; D-Fructose; D-Gluconic acid; D-Glucosamine; D-Glucose; LL-2,6-Diaminoheptanedioate; Dipeptide; (R)-Lactate; D-Ribose; D-Serine; Maltose; Ectoine; Erythritol; Fe3-anguibactin; Fe3-dicitrate; Fe3-ferrichrome; Fe3+; Fe2+; D-Fructose 6-phosphate; Orthophosphate; Galactitol; gamma-butyrobetaine; D-Glucose 6-phosphate; sn-Glycerol 3-phosphate; Glycerol; Betaine; Glycine; Glycolate; Guanine; homobetaine; hydroxyethylthiazole; Hypoxanthine; Melannin; L-Alanine; L-Ornithine; L-Aspartate; L-Carnitine; L-Glutamate; L-Isoleucine; (S)-Lactate; L-Leucine; L-Lysine; L-Pipecolate; L-Proline; L-Serine; L-Threonine; L-Valine; Macrolide-Antibiotics; Magnesium cation; Maltodextrin; Manganese; Mannitol; D-Mannose 6-phosphate; MgHPO4; MnHPO4; MoO4-2; N-Acetyl-D-glucosamine; N-Acetylneuraminate; Nickel; Nitrite; N,N-Dimethylglycine; Oligopeptide; phosphite; phosphonates; Putrescine; Ribitol; Riboflavin; Salicin; Spermidine; sucrose; Taurine; D-Glucose; TPEP; Uracil; Urea; Uridine; xanthine; Zinc cation; ZnHPO4; L-Cysteine; 5-Aminolevulinate; Hydroxymethylpyrimidine; Thymidine; Cobamide coenzyme; Cobinamide; Cadmium; Chloramphenicol; D-Mannosamine; Arsenite; Antimonite; NAD+; L-Methionine; L-Asparagine; Thiamine; L-Homocysteine.